DGD2 (Digalactosyldiacylglycerol synthase 2, chloroplastic, Q8W1S1, 1), Arabidopsis thaliana
============================================================

Lipid metabolism enzyme curated in SwissLipids (SLP:000001449). Curated reactions: 1.

- 1,2-diacyl-3-beta-D-galactosyl-sn-glycerol + UDP-alpha-D-galactose => UDP + H+ + 1,2-diacyl-3-O-[alpha-D-galactosyl-(1->6)-beta-D-galactosyl]-sn-glycerol [RHEA:10521]